A compound

## Properties
  Formula: C12H6Cl4S
  Exact mass: 321.8944
  Mol weight: 324.053

## Classification
  Pesticides > Obsolete pesticides > Insecticides > Acaricides

The compound described above: Tetrasul
KEGG compound C19032

## Cross-references
  CAS: 2227-13-6
  PubChem: 124489704
  ChEBI: 82162
